MNXR174630: Mg2+-ATPase

Reaction: H(+) [side 1] + ADP [side 1] + PC(20:2(11Z,14Z)/18:2(9Z,12Z)) [side 2] + phosphate [side 1] = ATP [side 1] + PC(20:2(11Z,14Z)/18:2(9Z,12Z)) [side 1] + H2O [side 1]
Mass and charge balanced. Transport between compartments.
Compounds:
- H(+) (MNXM1; mnx:PROTON), H, charge 1, SMILES [H+]
- ADP (MNXM40333; chebi:456216), C10H12N5O10P2, charge -3, SMILES NC1=NC=NC2=C1N=CN2[C@@H]1O[C@H](COP(=O)([O-])OP(=O)([O-])[O-])[C@@H](O)[C@H]1O
- PC(20:2(11Z,14Z)/18:2(9Z,12Z)) (MNXM70072; chebi:89081), C46H84NO8P, charge 0, SMILES CCCCC/C=C\C/C=C\CCCCCCCCCC(=O)OC[C@H](COP(=O)([O-])OCC[N+](C)(C)C)OC(=O)CCCCCCC/C=C\C/C=C\CCCCC
- phosphate (MNXM9; chebi:43474), HO4P, charge -2, SMILES [H]OP(=O)([O-])[O-]
- ATP (MNXM3; chebi:30616), C10H12N5O13P3, charge -4, SMILES NC1=NC=NC2=C1N=CN2[C@@H]1O[C@H](COP(=O)([O-])OP(=O)([O-])OP(=O)([O-])[O-])[C@@H](O)[C@H]1O
- H2O (WATER; mnx:WATER), H2O, charge 0, SMILES [H]O[H]
EC numbers: 3.6.3.1 (Transferred entry: 7.6.2.1)

The same reaction in each source database:
- ModelSEED rxn18303 (Mg2+-ATPase; 3.6.3.1-RXN.ce.metaexp.CPD-8375_CPD-8375; ATP phosphohydrolase (phospholipid-flipping); aminophospholipid-transporting ATPase; flippase; phospholipid-translocating ATPase): H2O [inside] + ATP [inside] + 1-(11Z,14Z-eicosadienoyl)-2-(9Z,12Z-octadecadienoyl)-sn-glycero-3-phosphocholine [inside] = ADP [inside] + Phosphate [inside] + H+ [inside] + 1-(11Z,14Z-eicosadienoyl)-2-(9Z,12Z-octadecadienoyl)-sn-glycero-3-phosphocholine [outside]
